Organism: Homo sapiens
Assembly: Heterodimer

Components:
1. CEBPB (CCAAT/enhancer-binding protein beta, UniProt P17676), 1 copy
2. ATF3 (Cyclic AMP-dependent transcription factor ATF-3, UniProt P18847), 1 copy

Evidence: physical interaction evidence used in manual assertion (ECO:0000353); intact:EBI-10890758
References: PMID 32922364, PMID 28186491, PMID 23661758

Complex: bZIP transcription factor complex, ATF3-CEBPB
Complex Portal accession: CPX-6470

Transcription factor complex which binds to a specific DNA consensus sequence to regulate transcription. The DNA recognition sequence depends on the composition of the bZIP dimer with the complex either binding to the preferred region of one of the partners or to a novel bZIP cognate site.

Properties: Dimerization is mediated by the basic leucine-zipper (bZIP) 60-80 amino acid domain, consisting of a highly conserved DNA binding basic region and a more diversified leucine zipper dimerization region. The latter domain adopts an alpha helical structure where leucine, or leucine-like, side chains line up on the same side of the helix and interact with the alpha helix of the leucine zipper of the other family member to enable dimer formation. DNA binding specificity appears to be linked to low-affinity binding sites which guide transcription factors to their cognate target sites.

Gene Ontology: RNA polymerase II transcription regulatory region sequence-specific DNA binding (GO:0000977); RNA polymerase II transcription regulator complex (GO:0090575); nucleus (GO:0005634); DNA-binding transcription factor activity, RNA polymerase II-specific (GO:0000981); regulation of transcription by RNA polymerase II (GO:0006357)